PPP in Methanothermobacter thermautotrophicus str. Delta H
Subsystem of Casini2022 - genome scale metabolic model (iMTD22IC) of Methanothermobacter thermautotrophicus Delta H (BioModels MODEL2211290001), a genome-scale metabolic model of Methanothermobacter thermautotrophicus str. Delta H. It holds 3 reactions and 2 genes.

reaction | equation | compartment | EC | gene rule | PMID
Ribokinase | ATP + alpha-D-ribofuranose, alpha-D-ribose => ADP + Intracellular proton, H+_c + Alpha-D-Ribose 5-phosphate | cytosol | 2.7.1.15 | ISG35_08830 | -
Deoxyribokinase | ATP + Deoxyribose, Thyminose => 2-Deoxy-D-ribose 5-phosphate + ADP + Intracellular proton, H+_c | cytosol | 2.7.1.15 | ISG35_08830 | -
DeoC: Deoxyribose-phosphate aldolase | 2-Deoxy-D-ribose 5-phosphate <=> Acetaldehyde + D-Glyceraldehyde 3-phosphate, Glyceraldehyde 3-phosphate | cytosol | 4.1.2.4 | ISG35_03835 | -